# Oxyphenbutazone (INN)
KEGG drug D08324
Also called: Reozon (TN)

## Properties
  Formula: C19H20N2O3
  Exact mass: 324.1474
  Mol weight: 324.37

## Efficacy
  Analgesic, Anti-inflammatory, Antipyretic, Antirheumatic, COX inhibitor

## Targets
  PTGS1 (COX1)
  PTGS2 (COX2)

## Pathways of the targets
  Arachidonic acid metabolism (hsa00590)

## Class
  Anti-inflammatory
  DG01504  Nonsteroidal anti-inflammatory drug (NSAID)
  DG01947  Anti-inflammatory drug, pyrazolone
  DG01949  Anti-inflammatory drug, phenylbutazone

## Classification
  Anatomical Therapeutic Chemical (ATC) classification > M MUSCULO-SKELETAL SYSTEM > M01 ANTIINFLAMMATORY AND ANTIRHEUMATIC PRODUCTS > M01A ANTIINFLAMMATORY AND ANTIRHEUMATIC PRODUCTS, NON-STEROIDS > M01AA Butylpyrazolidines > M01AA03 Oxyphenbutazone
  Anatomical Therapeutic Chemical (ATC) classification > M MUSCULO-SKELETAL SYSTEM > M02 TOPICAL PRODUCTS FOR JOINT AND MUSCULAR PAIN > M02A TOPICAL PRODUCTS FOR JOINT AND MUSCULAR PAIN > M02AA Antiinflammatory preparations, non-steroids for topical use > M02AA04 Oxyphenbutazone
  Anatomical Therapeutic Chemical (ATC) classification > S SENSORY ORGANS > S01 OPHTHALMOLOGICALS > S01B ANTIINFLAMMATORY AGENTS > S01BC Antiinflammatory agents, non-steroids > S01BC02 Oxyphenbutazone
  Drug groups > Anti-inflammatory > DG01504  Nonsteroidal anti-inflammatory drug (NSAID) > DG01947  Anti-inflammatory drug, pyrazolone > DG01949  Anti-inflammatory drug, phenylbutazone > DG00746  Oxyphenbutazone
  Target-based classification of drugs > Enzymes > Oxidoreductases (EC1) > Prostaglandin synthase > PTGS1 (COX1)
  Target-based classification of drugs > Enzymes > Oxidoreductases (EC1) > Prostaglandin synthase > PTGS2 (COX2)

## Comment
  Nonsteroidal anti-inflammatory drug (NSAID)
  Pyrazolone derivative phenylbutazone type
  Same as: C19494
  ATC code: M01AA03 M02AA04 S01BC02
  Chemical structure group: DG00746

## Cross-references
  CAS: 129-20-4
  PubChem: 96025011
  ChEBI: 76258
  LigandBox: D08324
  NIKKAJI: J10.648H
